Gluten-reactive B cells and transglutaminase 2-reactive B cells, activation leads to Intestinal barrier, disruption
Key event relationship 3333, AOP-Wiki
Upstream event: Gluten-reactive B cells and transglutaminase 2-reactive B cells, activation
Downstream event: Intestinal barrier, disruption

Taxa (evidence): human (high)
Life stages: All life stages
Sex: Unspecific

Part of:
- Gluten-driven immune activation leading to celiac disease in genetically predisposed individuals (AOP 524)

Description:
The activation of adaptive T and B cell responses to gluten due to loss of mucosal tolerance results in inflammation in the lamina propria of the upper small intestine characterized by a highly significant increase in the presence of both innate and adaptive immune cells. This is accompanied by a highly significant upregulation of the expression of HLA-class II molecules, the production of immune stimulatory and pro-inflammatory cytokines, including IFN-γ, TNF-α, IL-2, IL-7, and IL-21, by the gluten-reactive CD4+ T cells (Santos et al., 2024;De Nitto et al., 2009; Garrote et al., 2008). In addition, there is a massive increase in the number and activation status of intraepithelial lymphocytes (IEL) in the intestinal epithelium, likely driven by a combination of the pro-inflammatory cytokines produced in the lamina propria and local production of IL-15 by the enterocytes (Abadie et al., 2020). Moreover, the expression of non-classical MHC molecules is upregulated in the epithelium. These activated IELs mediate epithelial cell destruction, contributing to the flattening of the intestinal villi and leading to loss of barrier function (Abadie et al., 2012).

Evidence collection:
Evidence was collected through a combination of literature searches and expert consultations. Experts contributed by reviewing drafted material asynchronously and participating in online discussions to refine the evidence base. Additionally, they provided key articles relevant to the topic, which served as a foundation for further literature searches in Scopus, PubMed, and Google Scholar. Keywords were tailored to each key event (KE) and key event relationship (KER) to ensure comprehensive coverage of relevant studies. The collected literature was systematically categorized in an Excel spreadsheet based on its relevance to specific KEs and KERs within the AOP. This approach facilitated the organization of data supporting different aspects of the pathway.

Weight of evidence:
- Intestinal epithelial cells in active celiac disease express elevated levels of MHC class II molecules (HLA-DQ2/DQ8), enabling direct presentation of deamidated gluten peptides to CD4+ T cells. Organoid models expressing HLA-DQ2.5 demonstrate gluten-dependent activation of CD4+ T cells, leading to IL-2, IFN-γ, and IL-15 release (Rahmani et al., 2024).
- IL-15 induces IEL survival, IFN-γ production, and epithelial killing in refractory celiac sprue (Mention et al., 2003)
- There is a correlation between IEL activation, villous atrophy, and cytokine levels (IFN-γ, IL-15) in active celiac disease (Abadie et al., 2012)

Biological plausibility:
While the disease underlying gluten-specific CD4+ T cell response is located in the lamina propria, celiac disease is also characterized by a pronounced increase in the presence of intraepithelial lymphocytes (IEL) that express Natural Killer-receptors in the epithelium (Setty et al., 2015). In addition, while IEL normally reside in the basal portion of the intestinal villi, in celiac disease they spread all over the epithelium, including the tip of the villi. These IEL are activated, express Natural Killer-receptors, and can mediate epithelial cell destruction, contributing to the flattening of the villi and loss of barrier function. IL-15 expression by epithelial cells is a key cytokine involved in the activation of the IEL (James et al., 2021). Also, the cytokines produced by the gluten-specific T cells in the lamina propria, including IFN-γ, TNF-α, IL-2, IL-7, and IL-21 create a proinflammatory environment that is likely crucial for the increased presence and sustained activation of the IEL compartment as intestinal morphology normalizes upon the introduction of a gluten-free diet and is accompanied by a reduction of the numbers of IEL. Thus, a cascade where activation of gluten-specific T cell leads to a pro-inflammatory environment, which eventually results in activation of IEL, epithelial cell destruction and a loss of barrier function, and absorptive capacity in the upper intestine.

Empirical evidence:
The formation of HLA-DQ2/8-gluten complexes drives gluten-specific CD4+ T-cell activation by presenting deamidated peptides with high affinity, particularly in HLA-DQ2.5 homozygous individuals who exhibit stronger T-cell responses due to broader peptide presentation (Okura et al., 2023). Gluten-reactive T-cell receptor generation enables clonal expansion of T cells with focused repertoires, licensing B-cell help via CD40L and IL-21 (Zou et al., 2022). Gluten/TG2-reactive B-cell receptor allow B cells to internalize TG2-gluten complexes, process gluten peptides, and present them to T cells, facilitating epitope spreading and autoantibody production (Zou et al., 2022). T-cell/APC co-localization ensures direct collaboration, with TG2-specific B cells acting as APCs to amplify T-cell help. Innate immune activation via protease-resistant gluten fragments enhances APC maturation and antigen presentation (Voisine et al., 2021), while CD4+ T-cell activation provides critical cytokines (e.g., IL-21) that drive B-cell differentiation into plasma cells. Together, these upstream KEs create a feedforward loop where HLA-DQ2.5-mediated antigen presentation, T-B cell collaboration, and cytokine signaling converge to activate gluten- and TG2-reactive B cells, producing pathogenic autoantibodies (Zou et al., 2022).

Uncertainties and inconsistencies:
While the evidence supporting the role of the gluten-specific T and B cell response in disease pathogenesis is very strong, it is less clear what drives the upregulation of IL-15 and non-classical MHC-molecules in the epithelium. It has been suggested that gluten itself has the capacity to induce innate immune activation and could be responsible for the upregulation of IL-15 (Abadie et Jabri, 2014; Abadie et al., 2020). However, it is entirely unclear why this innate effect of gluten would only manifest itself in certain individuals, nor is there clarity about the molecular mechanism involved. Alternatively, viral and bacterial infections play a role in this as these can induce the expression of type I interferons (McNab et al., 2015; Mancuso et al., 2007).

Known modulating factors:
Modulating Factor (MF) | MF Specification | Effect(s) on the KER | Reference(s)
Gender | Female | Females have a higher chance (2:1) of developing celiac disease | Jansson-Knodell et al., 2017
Composition of the intestinal microbiota and metabolites of food derived compounds | For example, the vegetable-derived phytochemical indole-3-carbinol, a ligand for the aryl hydrocarbon receptor (AhR) | Higher chance of developing celiac disease | Abadie et al., 2012
IgA deficiency | | It increases the risk of development of celiac disease | Leonard et al., 2017

Response-response relationship:
B cell activation is closely linked to changes in the intestinal barrier in celiac disease. Patients with active celiac disease produce autoantibodies, predominantly targeting transglutaminase 2 (TG2). Recent studies have visualized plasma cells producing TG2-specific antibodies within celiac disease lesions, achieved through the use of labeled TG2 antigens. On average, approximately 10% of the plasma cells in a disease lesion are TG2-specific, with the majority producing immunoglobulin A (IgA). These TG2-specific plasma cells diminish once patients adopt a gluten-free diet (Di Niro et al., 2012; Sollid et Jabri, 2013).
The strict association of TG2-specific antibodies with individuals carrying specific HLA types, combined with the observation that antibody avidity decreases when reverted to their presumed germline configuration, suggests that these antibodies undergo affinity maturation. This process indicates that their development is T cell-dependent (Sollid et Jabri, 2013; Björck et al., 2010).
The levels of FABP2 (fatty acid binding protein), a marker of intestinal epithelial cell damage, are significantly elevated in celiac disease patients, correlating with the levels of IgA antibodies to TG2 (Uhde et al., 2016).

Time scale:
The exact time-scale of the development of celiac disease is unknown as patients are usually only identified when disease symptoms are manifest. However, based on the knowledge about the development of innate and adaptive immune responses one may assume the gluten-specific T cell response could develop within a period of weeks to months. It is also noteworthy that long-term exposure to gluten contributes to cumulative barrier disruption, suggesting a progressive timeline of damage rather than a specific time point (Schumann et al., 2012).
Strict compliance with a gluten free diet in most CD patients leads to the disappearance or significant decrease of antibodies within 12 months (18–24 months if the antibody titer is very high) together with regrowth of the intestinal villi (Caio et al., 2019).

Feedback loops:
There have been observations on the transient presence of TG2-specific antibodies in children predisposed to celiac disease development, suggesting that emerging gluten-specific adaptive immune responses may be controlled to maintain mucosal tolerance to gluten (Tosco et al., 2011).
In addition, cytokine release (e.g., IL-15) may promote further activation of B cells and perpetuate barrier dysfunction (Abadie et Jabri, 2014).

Taxonomic applicability:
Human beings

References:
- Abadie V, Discepolo V, Jabri B. Intraepithelial lymphocytes in celiac disease immunopathology. Semin Immunopathol. 2012;34:551-566.
- Abadie V, Jabri B. IL-15: a central regulator of celiac disease immunopathology. Immunol Rev. 2014 Jul;260(1):221-34.
- Abadie V, Kim SM, Lejeune T, Palanski BA, Ernest JD, Tastet O, Voisine J, Discepolo V, Marietta EV, Hawash MBF, Ciszewski C, Bouziat R, Panigrahi K, Horwath I, Zurenski MA, Lawrence I, Dumaine A, Yotova V, Grenier JC, Murray JA, Khosla C, Barreiro LB, Jabri B. IL-15, gluten, and HLA-DQ8 drive tissue destruction in celiac disease. Nature. 2020 Feb;578(7796):600-604.
- Björck S, Brundin C, Lörinc E, Lynch KF, Agardh D. Screening detects a high proportion of celiac disease in young HLA-genotyped children. J Pediatr Gastroenterol Nutr. 2010 Jan;50(1):49-53.
- Caio G, Volta U, Sapone A, Leffler DA, De Giorgio R, Catassi C, Fasano A. Celiac disease: a comprehensive current review. BMC Med. 2019 Jul 23;17(1):142.
- De Nitto D, Monteleone I, Franzè E, Pallone F, Monteleone G. Involvement of interleukin-15 and interleukin-21, two γ-chain-related cytokines, in celiac disease. World J Gastroenterol. 2009; 7;15(37):4609-4614.
- Di Niro R, Mesin L, Zheng NY, Stamnaes J, Morrissey M, Lee JH, Huang M, Iversen R, du Pré MF, Qiao SW, Lundin KEA, Wilson PC, Sollid LM. High abundance of plasma cells secreting transglutaminase 2-specific IgA autoantibodies with limited somatic hypermutation in celiac disease intestinal lesions. Nat Med. 2012 Feb 26;18(3):441-5.
- Garrote JA, Gómez-González E, Bernardo D, Arranz E, Chirdo F. Celiac disease pathogenesis: the proinflammatory cytokine network. J Pediatr Gastroenterol Nutr. 2008;47 Suppl 1:S27-32.
- James OJ, Vandereyken M, Marchingo JM, Singh F, Bray SE, Wilson J, Love AG, Swamy M. IL-15 and PIM kinases direct the metabolic programming of intestinal intraepithelial lymphocytes. Nat Commun. 2021 Jul 13;12(1):4290.
- Jansson-Knodell CL, King KS, Larson JJ, Van Dyke CT, Murray JA, Rubio-Tapia A. Gender-Based Differences in a Population-Based Cohort with Celiac Disease: More Alike than Unalike. Dig Dis Sci. 2017 Nov 10;63(1):184-192.
- Leonard MM, Sapone A, Catassi C, Fasano A. Celiac disease and nonceliac gluten sensitivity: A review. JAMA. 2017 Aug 15;318(7):647-656.
- Mancuso G, Midiri A, Biondo C, Beninati C, Zummo S, Galbo R, Tomasello F, Gambuzza M, Macrì G, Ruggeri A, Leanderson T, Teti G. Type I IFN signaling is crucial for host resistance against different species of pathogenic bacteria. J Immunol. 2007 Mar 1;178(5):3126-33.
- McNab F, Mayer-Barber K, Sher A, Wack A, O'Garra A. Type I interferons in infectious disease. Nat Rev Immunol. 2015 Feb;15(2):87-103.
- Mention JJ, Ben Ahmed M, Bègue B, Barbe U, Verkarre V, Asnafi V, Colombel JF, Cugnenc PH, Ruemmele FM, McIntyre E, Brousse N, Cellier C, Cerf-Bensussan N. Interleukin 15: a key to disrupted intraepithelial lymphocyte homeostasis and lymphomagenesis in celiac disease. Gastroenterology. 2003 Sep;125(3):730-745.
- Meresse B, Chen Z, Ciszewski C, Tretiakova M, Bhagat G, Krausz TN, Raulet DH, Lanier LL, Groh V, Spies T, Ebert EC, Green PH, Jabri B. Coordinated induction by IL-15 of a TCR-independent NKG2D signaling pathway converts CTL into lymphokine-activated killer cells in celiac disease. Immunity. 2004 Sep;21(3):357-66.
- Okura Y, Ikawa-Teranishi Y, Mizoroki A, Takahashi N, Tsushima T, Irie M, Harfuddin Z, Miura-Okuda M, Ito S, Nakamura G, Takesue H, Ozono Y, Nishihara M, Yamada K, Gan SW, Hayasaka A, Ishii S, Wakabayashi T, Muraoka M, Nagaya N, Hino H, Nemoto T, Kuramochi T, Torizawa T, Shimada H, Kitazawa T, Okazaki M, Nezu J, Sollid LM. Characterizations of a neutralizing antibody broadly reactive to multiple gluten peptide:HLA-DQ2.5 complexes in the context of celiac disease. Nat Commun. 2023 Dec 22;14:8846.
-
Rahmani S, Galipeau HJ, Clarizio AV, Wang X, Hann A, Rueda GH, Kirtikar UN, Constante M, Wulczynski M, Su HM, Burchett R, Bramson JL, Pinto-Sanchez MI, Stefanolo JP, Niveloni S, Surette MG, Murray JA, Anderson RP, Bercik P, Caminero A, Chirdo FG, Didar TF, Verdu EF. Gluten-dependent activation of CD4⁺ T cells by MHC class II–expressing epithelium. Gastroenterology. 2024 Nov;167(6):1113-1128.
-
Santos AJM, van Unen V, Lin Z, Chirieleison SM, Ha N, Batish A, Chan JE, Cedano J, Zhang ET, Mu Q, Guh-Siesel A, Tomaske M, Colburg D, Varma S, Choi SS, Christophersen A, Baghdasaryan A, Yost KE, Karlsson K, Ha A, Li J, Dai H, Sellers ZM, Chang HY, Dunn JCY, Zhang BM, Mellins ED, Sollid LM, Fernandez-Becker NQ, Davis MM, Kuo CJ. A human autoimmune organoid model reveals IL-7 function in coeliac disease. Nature. 2024; 632:401–410.
- Schumann M, Kamel S, Pahlitzsch M, Lebenheim L, May C, Krauss M, Hummel M, Daum S, Fromm M, Schulzke JD. Defective tight junctions in refractory celiac disease. Ann N Y Acad Sci. 2012 Jul;1258:43-51.
- Setty M, Discepolo V, Abadie V, Kamhawi S, Mayassi T, Kent A, Ciszewski C, Maglio M, Kistner E, Bhagat G, Semrad C, Kupfer SS, Green PH, Guandalini S, Troncone R, Murray JA, Turner JR, Jabri B. Distinct and synergistic contributions of epithelial stress and adaptive immunity to functions of intraepithelial killer cells and active celiac disease. Gastroenterology. 2015 Sep;149(3):681-91.e10.
- Sollid LM, Jabri B. Triggers and drivers of autoimmunity: lessons from coeliac disease. Nat Rev Immunol. 2013 Apr;13(4):294-302.
- Tosco A, Salvati VM, Auricchio R, Maglio M, Borrelli M, Coruzzo A, Paparo F, Boffardi M, Esposito A, D'Adamo G, Malamisura B, Greco L, Troncone R. Natural history of potential celiac disease in children. Clin Gastroenterol Hepatol. 2011 Apr;9(4):320-5; quiz e36.
- Uhde M, Ajamian M, Caio G, De Giorgio R, Indart A, Green PH, Verna EC, Volta U, Alaedini A. Intestinal cell damage and systemic immune activation in individuals reporting sensitivity to wheat in the absence of coeliac disease. Gut. 2016 Dec;65(12):1930-1937.
- Voisine J, Abadie V. Interplay between gluten, HLA, innate and adaptive immunity orchestrates the development of coeliac disease. Front Immunol. 2021 Jun 2;12:674313.
- Zhou C, Østerbye T, Dahal-Koirala S, Steinsbø Ø, Jahnsen J, Lundin KEA, Buus S, Sollid LM, Iversen R. Antibodies to native gluten arise from cross-reactive B cells with implications for epitope spreading in celiac disease. bioRxiv. 2022 Jan 29.